Ortholog: peroxidase
KEGG ortholog K00430
EC: 1.11.1.7

[Reactions catalysed]
* Methanol + Hydrogen peroxide <=> Formaldehyde + 2 H2O (R00602)
* Coniferyl alcohol <=> Guaiacyl lignin (R02596)
* Sinapyl alcohol <=> Syringyl lignin (R03919)
* 4-Coumaryl alcohol <=> p-Hydroxyphenyl lignin (R04007)
* 5-Hydroxyconiferyl alcohol <=> 5-Hydroxy-guaiacyl lignin (R07443)

[Pathways]
* Phenylpropanoid biosynthesis (map00940)
* Metabolic pathways (map01100)
* Biosynthesis of secondary metabolites (map01110)

[Functional classification]
* Enzymes > 1. Oxidoreductases > 1.11  Acting on a peroxide as acceptor > 1.11.1  Peroxidases > 1.11.1.7  peroxidase

[Genes in model organisms]
* Drosophila melanogaster (fruit fly): Prx6c, Prx6b, CG12896
* Arabidopsis thaliana (thale cress): AT1G05240, AT1G05250, RCI3, PER4, AT1G14550, AT1G24110, AT1G30870, AT1G34510, AT1G44970, AT1G49570, AT1G68850, AT1G71695, AT1G77100, AT2G18140, AT2G18150, AT2G18980, AT2G22420, AT2G24800, AT2G34060, AT2G35380, AT2G37130, AT2G38380, AT2G38390, AT2G39040, AT2G41480, AT2G43480, AT3G01190, AT3G03670, AT3G17070, AT3G21770, AT3G28200, AT3G32980, PRXCA, PRXCB, AT3G49960, AT3G50990, Prx37, AT4G08780, AT4G11290, AT4G16270, AT4G17690, PRXR1, AT4G25980, AT4G26010, AT4G30170, AT4G31760, AT4G33420, AT4G33870, AT4G36430, AT4G37520, AT4G37530, PRX52, PA2, AT5G06730, AT5G14130, AT5G15180, AT5G17820, AT5G19880, AT5G19890, RHS18, AT5G24070, AT5G39580, AT5G40150, PER64, AT5G47000, AT5G51890, AT5G58390, AT5G58400, AT5G64100, AT5G64110, AT5G64120, AT5G66390, RHS19
* Oryza sativa japonica (Japanese rice): 107275849, 107275918, 107276369, 107276424, 107276425, 107278270, 107278696, 107278779, 107280449, 107281419, 124849265, 136351045, 136351109, 136351114, 136351230, 136354980, 136357183, 136357291, 4324555, 4325127, 4325129, 4326273, 4326715, 4326716, 4326874, 4326969, 4326970, 4327001, 4327002, 4327052, 4327090, 4327648, 4328389, 4328832, 4328833, 4328834, 4328841, 4328842, 4328843, 4330684, 4331271, 4331437, 4331438, 4331649, 4332174, 4332175, 4332782, 4332922, 4332923, 4332924, 4332925, 4332926, 4332928, 4332929, 4333187, 4333262, 4334200, 4334201, 4335846, 4336088, 4336295, 4337232, 4337259, 4337482, 4337483, 4337484, 4337486, 4337488, 4337725, 4337727, 4337728, 4337730, 4337731, 4337732, 4337892, 4338164, OsJ_19081, 4339223, 4340745, 4340843, 4341023, 4341081, 4341166, 4341167, 4341168, 4341170, 4341171, 4341247, 4341248, 4341249, 4341861, 4341932, 4341933, 4341934, 4341935, 4342185, 4342186, 4342187, 4342188, 4342251, 4342432, 4343309, 4343453, 4344048, 4344049, 4344050, 4344051, 4344052, 4344276, 4344277, PRX112, 4344281, 4344282, 4344393, 4344496, 4345222, 4346141, 4346726, 4346727, 4347336, 4347520, 4347957, 4347962, 4347963, 4349240, 4349427, 4349585, 4349587, 4350051, 4351067, 4351300, 4351703, 4352399, 9267003, 9267450, 9269736, 9272450

[Cross-references]
* GO: 0004601

[References]
* Mei W et al. Cotton GhPOX1 encoding plant class III peroxidase may be responsible for the high level of reactive oxygen species production that is related to cotton fiber elongation. J Genet Genomics 36:141-50 (2009) doi:10.1016/S1673-8527(08)60101-0
